Regulon: hupA regulon
Species: Escherichia coli str. K-12 substr. MG1655
Database: Abasy Atlas
Regulator gene: b4000, DNA-binding protein HU-alpha

Activated targets (1):
- HU: strong evidence
